MNXR104164: Streptomycin 3"-adenylyltransferase

Reaction: streptomycin (MNXM1091) + ATP (MNXM3) = diphosphate (MNXM11) + 3"-Adenylylstreptomycin (MNXM14448)
Not balanced or not checked.
Compounds:
- streptomycin (MNXM1091; chebi:58007), C21H42N7O12, charge 3, SMILES C[NH2+][C@@H]1[C@H](O[C@H]2[C@H](O[C@H]3[C@H](O)[C@@H](O)[C@H](NC(N)=[NH2+])[C@@H](O)[C@@H]3NC(N)=[NH2+])O[C@@H](C)[C@]2(O)C=O)O[C@@H](CO)[C@H](O)[C@H]1O
- ATP (MNXM3; chebi:30616), C10H12N5O13P3, charge -4, SMILES NC1=NC=NC2=C1N=CN2[C@@H]1O[C@H](COP(=O)([O-])OP(=O)([O-])OP(=O)([O-])[O-])[C@@H](O)[C@H]1O
- diphosphate (MNXM11; chebi:33019), HO7P2, charge -3, SMILES [H]OP(=O)([O-])OP(=O)([O-])[O-]
- 3"-Adenylylstreptomycin (MNXM14448; biggM:3AStmyn)

The same reaction in each source database:
- BiGG S3AdT (Streptomycin 3"-adenylyltransferase): Diphosphate + 3"-Adenylylstreptomycin = ATP C10H12N5O13P3 + H+ + Streptomycin
- ModelSEED rxn10881 (streptomycin 3"-adenylyltransferase; S3AdT): ATP + H+ + Streptomycin = PPi + cpd16061
